# SLC14A1
Organism: Homo sapiens
Protein name: Urea transporter 1

Ligands in cell-cell communication lists:
Urea: listed by MEBOCOST; metabolite transporter